Berzins2022 - Crypthecodinium cohnii medium scale model (BioModels MODEL2112300001): Neomycin, kanamycin and gentamicin biosynthesis
Organism: Crypthecodinium cohnii
1 reaction.

1. Hexokinase (D-glucose:ATP) (HEX1), EC 2.7.1.1, 2.7.1.2
   ATP + D-Glucose <=> ADP + D-Glucose 6-phosphate  (cytoplasm)
   Note: Included by getKEGGModelForOrganism (using HMMs)